Heme O biosynthesis in Staphylococcus carnosus (strain TM300)

Class: Porphyrin-containing compound metabolism

Sub-pathway: heme O from protoheme
Step 1 of 1: Protoheme IX farnesyltransferase, gene ctaB (Sca_0742), UniProt B9DPV9, EC 2.5.1.141
  heme b + (2E,6E)-farnesyl diphosphate + H2O = Fe(II)-heme o + diphosphate [RHEA:28070]
  Location: Cell membrane; Multi-pass membrane protein
  Evidence for the pathway: by sequence model
